Organism: Homo sapiens
Source: MatrixDB, mainclass

Members (2835):
- 2, A1BG, A2M, A2ML1, A8MTW9, A8MUN3, AADACL2, ABCA3, ABCC6, ABHD15, ABHD18, ABI3BP, ABO, ACAA1, ACAN, ACE, ACE2, ACHE, ACLY, ACP3, ACP7, ACR, ACRBP, ACTA1, ACTA2, ACTB, ACTBL2, ACTC1, ACTG1, ACTG2, ACTN1, ACTN2, ACTN4, ACTR10, ACTR1B, ACTR2, ADA2, ADAM12, ADAM15, ADAM23, ADAM28, ADAM9, ADAMDEC1, ADAMTS1, ADAMTS10, ADAMTS12, ADAMTS13, ADAMTS14, ADAMTS15, ADAMTS16
- ADAMTS17, ADAMTS18, ADAMTS19, ADAMTS2, ADAMTS20, ADAMTS3, ADAMTS4, ADAMTS5, ADAMTS6, ADAMTS7, ADAMTS8, ADAMTS9, ADAMTSL1, ADAMTSL2, ADAMTSL3, ADAMTSL4, ADAMTSL5, ADCK1, ADCY10, ADCYAP1, ADGRB1, ADGRB2, ADGRE3, ADGRE4P, ADGRF1, ADIPOQ, ADISSP, ADM, ADM2, ADM5, ADNP, ADPGK, ADPRH, AEBP1, AFM, AFP, AGA, AGER, AGGF1, AGL, AGR2, AGRN, AGRP, AGT, AHSG, AIFM2, AIMP1, AKR1A1, AKR1B1, AKR1B10
- ALAD, ALB, ALDH3A1, ALDOA, ALDOC, ALKAL1, ALKAL2, ALOX5, ALPG, ALPI, ALPL, AMBN, AMBP, AMELX, AMELY, AMH, AMN, AMPD3, AMTN, AMY1A, AMY1B, AMY1C, AMY2A, AMY2B, ANG, ANGPT1, ANGPT2, ANGPT4, ANGPTL1, ANGPTL2, ANGPTL3, ANGPTL4, ANGPTL5, ANGPTL6, ANGPTL7, ANGPTL8, ANKH, ANOS1, ANPEP, ANTXR2, ANXA1, ANXA13, ANXA2, ANXA2P2, ANXA5, ANXA9, AOAH, AOC1, APAF1, APCS
- APEH, APELA, APLN, APLP1, APOA1, APOA2, APOA4, APOA5, APOB, APOC1, APOC2, APOC3, APOC4, APOD, APOE, APOF, APOH, APOL1, APOL2, APOL3, APOL4, APOL5, APOL6, APOLD1, APOM, APOO, APOOL, APP, APRT, AQP4, AREG, ARG1, ARHGAP45, ARHGAP9, ARMC8, ARPC5, ARSA, ARSB, ARSG, ARSI, ARSJ, ARSK, ART3, ART4, ART5, ARTN, ASAH1, ASAH2, ASGR1, ASIP
- ASPN, ATG7, ATP4A, ATRN, ATXN10, AVP, AXL, AZGP1, AZU1, B2M, B3GAT1, B4GALT1, B4GALT4, BAGE, BAGE2, BAGE3, BAGE4, BAGE5, BCAM, BCAN, BCHE, BDNF, BGLAP, BGN, BIN2, BIVM, BLOC1S1, BMP1, BMP10, BMP15, BMP2, BMP3, BMP4, BMP5, BMP6, BMP7, BMP8A, BMP8B, BMPER, BMPR2, BPI, BPIFA1, BPIFA2, BPIFA3, BPIFA4P, BPIFB1, BPIFB2, BPIFB3, BPIFB4, BPIFB6
- BPIFC, BRICD5, BRINP2, BRINP3, BRPF3, BSPH1, BST1, BTBD17, BTC, BTD, BTN1A1, C14orf93, C15orf61, C17orf67, C17orf99, C1QA, C1QB, C1QBP, C1QC, C1QL4, C1QTNF1, C1QTNF12, C1QTNF2, C1QTNF3, C1QTNF4, C1QTNF5, C1QTNF6, C1QTNF7, C1QTNF8, C1QTNF9, C1QTNF9B, C1R, C1RL, C1S, C1orf54, C2, C2orf66, C3, C3P1, C3orf33, C4A, C4B, C4BPA, C4BPB, C5, C6, C6orf120, C6orf15, C7, C8A
- C8B, C8G, C9, C9orf72, CA11, CA6, CAB39, CABP1, CABP4, CABYR, CALCA, CALCB, CALM1, CALML5, CALR, CALU, CAMP, CAND1, CANT1, CAP1, CAPN1, CAPZA1, CAPZA2, CARTPT, CASK, CASP4, CASP7, CAT, CBLIF, CBLN1, CBLN2, CBLN3, CBLN4, CBR3, CCBE1, CCDC126, CCDC134, CCDC3, CCDC39, CCDC40, CCDC80, CCER2, CCK, CCL1, CCL11, CCL13, CCL14, CCL15, CCL16, CCL17
- CCL18, CCL19, CCL2, CCL20, CCL21, CCL22, CCL23, CCL24, CCL25, CCL26, CCL27, CCL28, CCL3, CCL3L1, CCL4, CCL4L1, CCL5, CCL7, CCL8, CCN1, CCN2, CCN3, CCN4, CCN5, CCN6, CCT2, CCT8, CD109, CD14, CD151, CD160, CD163, CD163L1, CD164, CD180, CD1A, CD1B, CD1C, CD1D, CD1E, CD2, CD200R1, CD209, CD248, CD27, CD300H, CD300LD-AS1, CD34, CD36, CD40LG
- CD46, CD52, CD55, CD59, CD5L, CD6, CD63, CD8A, CD8B, CD9, CD99L2, CDA, CDC37L1, CDCP1, CDCP2, CDH1, CDH11, CDH13, CDK13, CDNF, CDSN, CEACAM16, CEACAM5, CEACAM6, CEACAM7, CEACAM8, CECR9, CEL, CELA1, CELA2A, CELA2B, CELA3A, CELA3B, CELF2-AS1, CEMIP, CEP164, CEP290, CER1, CES1P1, CES4A, CES5A, CETP, CFAP221, CFAP43, CFAP45, CFAP53, CFAP54, CFAP58, CFB, CFC1
- CFC1B, CFD, CFH, CFHR1, CFHR2, CFHR3, CFHR4, CFHR5, CFI, CFL1, CFL2, CFP, CGA, CGB1, CGB2, CGB7, CGB8, CGREF1, CHAD, CHADL, CHEK1, CHGA, CHGB, CHI3L1, CHI3L2, CHIA, CHID1, CHIT1, CHL1, CHRD, CHRDL1, CHRDL2, CHST9, CHSY1, CILP, CILP2, CKB, CKLF, CKM, CLCA1, CLCA2, CLCA4, CLCF1, CLEC11A, CLEC18A, CLEC18B, CLEC18C, CLEC19A, CLEC3A, CLEC3B
- CLEC4M, CLIC1, CLPS, CLPSL1, CLPSL2, CLSTN1, CLU, CLUL1, CMA1, CMTM1, CMTM2, CMTM3, CMTM5, CMTM7, CMTM8, CNDP1, CNMD, CNN2, CNOT1, CNP, CNPY4, CNTF, CNTN3, CNTN4, CNTN5, CNTNAP3, COCH, COL10A1, COL11A1, COL11A2, COL12A1, COL13A1, COL14A1, COL15A1, COL16A1, COL17A1, COL18A1, COL19A1, COL1A1, COL1A2, COL20A1, COL21A1, COL22A1, COL23A1, COL24A1, COL25A1, COL26A1, COL27A1, COL28A1, COL2A1
- COL3A1, COL4A1, COL4A2, COL4A3, COL4A4, COL4A5, COL4A6, COL5A1, COL5A2, COL5A3, COL6A1, COL6A2, COL6A3, COL6A5, COL6A6, COL7A1, COL8A1, COL8A2, COL9A1, COL9A2, COL9A3, COLEC10, COLEC11, COLEC12, COLQ, COMMD3, COMMD9, COMP, COPA, CORIN, CORT, COTL1, CP, CPA1, CPA2, CPA3, CPA4, CPA5, CPA6, CPAMD8, CPB1, CPB2, CPD, CPE, CPM, CPN1, CPN2, CPNE9, CPO, CPPED1
- CPQ, CPXM1, CPXM2, CPZ, CR1, CR1L, CR2, CRACR2A, CRB1, CREG1, CREG2, CRELD2, CRH, CRHBP, CRIM1, CRIPTO, CRIPTO3, CRISP1, CRISP2, CRISP3, CRISPLD1, CRISPLD2, CRLF1, CRLF2, CRP, CRTAC1, CRTAP, CRY2, CSF1, CSF2, CSF2RA, CSF3, CSF3R, CSH1, CSH2, CSHL1, CSN1S1, CSN2, CSN3, CSNK2B, CSPG4, CST1, CST11, CST2, CST3, CST4, CST5, CST7, CST8, CST9
- CST9L, CST9LP1, CSTA, CSTB, CSTL1, CTBS, CTF1, CTHRC1, CTRB1, CTRB2, CTRL, CTSA, CTSB, CTSC, CTSD, CTSF, CTSG, CTSH, CTSK, CTSL, CTSO, CTSS, CTSV, CTSW, CTSZ, CUZD1, CX3CL1, CXADR, CXCL1, CXCL10, CXCL11, CXCL12, CXCL13, CXCL14, CXCL16, CXCL17, CXCL2, CXCL3, CXCL5, CXCL6, CXCL8, CXCL9, CYB5D2, CYB5R3, CYFIP1, CYP4A22, CYRIB, CYTL1, DAG1, DAND5
- DAW1, DBH, DBNL, DCD, DCN, DDB1, DDR1, DDT, DDTL, DDX3X, DEAF1, DEFA1B, DEFA3, DEFA4, DEFA5, DEFA6, DEFB1, DEFB103B, DEFB104A, DEFB105A, DEFB107B, DEFB108A, DEFB108B, DEFB109B, DEFB110, DEFB112, DEFB113, DEFB114, DEFB115, DEFB116, DEFB118, DEFB119, DEFB121, DEFB123, DEFB124, DEFB125, DEFB126, DEFB127, DEFB128, DEFB129, DEFB130A, DEFB130B, DEFB131A, DEFB131B, DEFB132, DEFB133, DEFB134, DEFB135, DEFB136, DEFB4A
- DERA, DGCR6, DHH, DHRS11, DHRS13, DHRS4L2, DHRSX, DIPK2A, DIPK2B, DKK1, DKK2, DKK3, DKK4, DKKL1, DLG1, DLG3, DLK1, DLL1, DMBT1, DMKN, DMP1, DMXL2, DNAAF1, DNAAF11, DNAAF19, DNAAF2, DNAAF4, DNAH1, DNAH11, DNAH5, DNAH9, DNAI1, DNAJB11, DNAJC3, DNAJC9, DNASE1, DNASE1L1, DNASE1L2, DNASE1L3, DNASE2B, DOCK2, DPCD, DPEP1, DPP4, DPP7, DPT, DPYSL3, DRAXIN, DSC3, DSCAM
- DSCAML1, DSN1, DSPP, DST, DYNC1H1, DYNC2I1, DYNLT1, EBI3, ECM1, ECM2, ECRG4, EDA, EDDM13, EDDM3A, EDDM3B, EDN1, EDN2, EDN3, EEF1A1, EEF1A1P5, EEF2, EFEMP1, EFEMP2, EFNA1, EFNA4, EFNA5, EGF, EGFL6, EGFL7, EGFL8, EGFLAM, EGFR, EIF2A, ELANE, ELFN1, ELFN2, ELN, ELOA, ELSPBP1, EMC10, EMCN, EMID1, EMILIN1, EMILIN2, EMILIN3, ENAM, ENDOD1, ENDOU, ENG, ENHO
- ENO1, ENO2, ENO3, ENOX1, ENOX2, ENPP1, ENPP2, ENPP5, ENPP6, ENTPD2, ENTPD5, ENTPD6, EPDR1, EPGN, EPHA10, EPHA3, EPHB1, EPHB2, EPHB3, EPHB4, EPHB6, EPO, EPOR, EPPIN, EPX, EPYC, ERAP1, ERBB3, ERBB4, ERBIN, EREG, ERFE, ERO1A, ERP44, ERVH48-1, ERVMER34-1, ESF1, ESM1, EXOC3-AS1, EXTL2, EYS, EZR, F10, F11, F12, F13A1, F13B, F2, F2R, F2RL2
- F2RL3, F3, F5, F7, F8, F9, FABP3, FABP5, FAF2, FAM151A, FAM151B, FAM174C, FAM180A, FAM180B, FAM184A, FAM20A, FAM20C, FAM237A, FAM237B, FAM24A, FAM24B, FAM3A, FAM3B, FAM3C, FAM3D, FAP, FASLG, FAU, FBLN1, FBLN2, FBLN5, FBLN7, FBN1, FBN2, FBN3, FBXO45, FCAR, FCGBP, FCGR3A, FCGR3B, FCGRT, FCMR, FCN1, FCN2, FCN3, FDCSP, FERMT3, FETUB, FGA, FGB
- FGF1, FGF10, FGF12, FGF16, FGF17, FGF18, FGF19, FGF2, FGF20, FGF21, FGF22, FGF23, FGF3, FGF4, FGF5, FGF6, FGF7, FGF8, FGF9, FGFBP1, FGFBP2, FGFBP3, FGFR1, FGFR2, FGFR3, FGFR4, FGG, FGL1, FGL2, FGR, FIBCD1, FIBIN, FJX1, FKBPL, FKRP, FKTN, FLG2, FLNA, FLRT1, FLRT2, FLRT3, FLT1, FLT3LG, FLT4, FMOD, FN1, FNDC1, FNDC4, FNDC5, FNDC7
- FOLR2, FOLR3, FRAS1, FREM1, FREM2, FREM3, FRK, FRMD4B, FRMD7, FRZB, FSHB, FST, FSTL1, FSTL3, FSTL4, FSTL5, FTH1, FTL, FUCA1, FUCA2, FURIN, FUT6, GABBR1, GAL, GALNS, GALNT1, GALNT2, GALP, GAS6, GAS8, GASK1A, GAST, GBP1, GC, GCA, GCG, GCNT1, GDF1, GDF10, GDF11, GDF15, GDF2, GDF3, GDF5, GDF6, GDF7, GDF9, GDI2, GDNF, GFER
- GFOD1, GFOD2, GFRA4, GGH, GGT1, GH1, GH2, GHDC, GHR, GHRH, GHRL, GIP, GKN1, GKN2, GKN3P, GLA, GLB1, GLB1L, GLB1L2, GLDN, GLE1, GLG1, GLIPR1, GLIPR1L1, GLIPR1L2, GLIPR2, GLT1D1, GM2A, GMFG, GNAS, GNB2, GNL1, GNL3, GNLY, GNRH1, GNRH2, GNS, GOLGA7, GOLM1, GP1BA, GP2, GPC1, GPC2, GPC5, GPC6, GPHA2, GPHB5, GPI, GPIHBP1, GPLD1
- GPR15LG, GPRC5B, GPX3, GPX5, GPX6, GPX7, GREM1, GREM2, GRN, GRP, GSDMD, GSN, GSTP1, GTPBP2, GUCA2A, GUCA2B, GUSB, GYG1, GZMA, GZMB, GZMK, GZMM, H2BC11, H2BC12, H2BC12L, H2BC21, H2BC7, H3-3A, H3C11, H3C15, H4C4, HABP2, HABP4, HAMP, HAPLN1, HAPLN2, HAPLN3, HAPLN4, HBA2, HBB, HBEGF, HCG22, HCRT, HDGF, HDGFL3, HEBP1, HEBP2, HEG1, HEXB, HFE
- HGF, HGFAC, HHIP, HHIPL1, HHIPL2, HHLA1, HILPDA, HJV, HK3, HLA-A, HLA-B, HLA-C, HLA-DRB1, HLA-E, HLA-F, HLA-G, HLA-H, HMCN1, HMCN2, HMGB1, HMGB2, HMGN2, HMOX1, HMSD, HNRNPC, HP, HPR, HPSE, HPSE2, HPX, HRG, HRNR, HSD11B1L, HSD17B12, HSP90AA1, HSP90AB1, HSP90B1, HSPA1A, HSPA1B, HSPA6, HSPA8, HSPB1, HSPB6, HSPBP1, HSPD1, HSPG2, HSPH1, HTN1, HTN3, HTRA1
- HTRA3, HTRA4, HUWE1, HYAL1, HYAL3, HYOU1, IAPP, IBSP, ICAM1, ICAM4, ICOS, IDE, IDH1, IFI30, IFI35, IFNA10, IFNA13, IFNA14, IFNA16, IFNA17, IFNA2, IFNA21, IFNA4, IFNA5, IFNA6, IFNA7, IFNA8, IFNAR2, IFNB1, IFNE, IFNG, IFNK, IFNL1, IFNL2, IFNL3, IFNL4, IFNW1, IGF1, IGF2, IGFALS, IGFBP1, IGFBP2, IGFBP3, IGFBP4, IGFBP5, IGFBP6, IGFBP7, IGFBPL1, IGFL1, IGFL2
- IGFL3, IGFL4, IGHA1, IGHA2, IGHD, IGHD1-1, IGHE, IGHG1, IGHG2, IGHG3, IGHG4, IGHJ1, IGHM, IGHV1-18, IGHV1-2, IGHV1-24, IGHV1-3, IGHV1-38-4, IGHV1-45, IGHV1-46, IGHV1-58, IGHV1-69, IGHV1-69-2, IGHV1-69D, IGHV1-8, IGHV2-26, IGHV2-5, IGHV2-70, IGHV2-70D, IGHV3-11, IGHV3-13, IGHV3-15, IGHV3-16, IGHV3-20, IGHV3-21, IGHV3-23, IGHV3-30, IGHV3-30-3, IGHV3-30-5, IGHV3-33, IGHV3-35, IGHV3-38, IGHV3-38-3, IGHV3-43, IGHV3-43D, IGHV3-48, IGHV3-49, IGHV3-53, IGHV3-64, IGHV3-64D
- IGHV3-66, IGHV3-7, IGHV3-72, IGHV3-73, IGHV3-74, IGHV3-9, IGHV4-28, IGHV4-30-2, IGHV4-30-4, IGHV4-31, IGHV4-34, IGHV4-38-2, IGHV4-39, IGHV4-4, IGHV4-59, IGHV4-61, IGHV5-10-1, IGHV5-51, IGHV6-1, IGHV7-4-1, IGHV7-81, IGHV8-51-1, IGIP, IGKC, IGKJ1, IGKV1-12, IGKV1-13, IGKV1-16, IGKV1-17, IGKV1-27, IGKV1-33, IGKV1-37, IGKV1-39, IGKV1-5, IGKV1-6, IGKV1-8, IGKV1-9, IGKV1D-12, IGKV1D-13, IGKV1D-16, IGKV1D-17, IGKV1D-33, IGKV1D-37, IGKV1D-39, IGKV1D-42, IGKV1D-43, IGKV1D-8, IGKV2-24, IGKV2-28, IGKV2-29
- IGKV2-30, IGKV2-40, IGKV2D-24, IGKV2D-26, IGKV2D-28, IGKV2D-29, IGKV2D-30, IGKV2D-40, IGKV3-11, IGKV3-15, IGKV3-20, IGKV3-7, IGKV3D-11, IGKV3D-15, IGKV3D-20, IGKV3D-7, IGKV4-1, IGKV5-2, IGKV6-21, IGKV6D-21, IGKV6D-41, IGLC1, IGLC2, IGLC3, IGLC6, IGLC7, IGLJ1, IGLL1, IGLON5, IGLV1-36, IGLV1-40, IGLV1-44, IGLV1-47, IGLV1-50, IGLV1-51, IGLV10-54, IGLV11-55, IGLV2-11, IGLV2-14, IGLV2-18, IGLV2-23, IGLV2-33, IGLV2-8, IGLV3-1, IGLV3-10, IGLV3-12, IGLV3-16, IGLV3-19, IGLV3-21, IGLV3-22
- IGLV3-25, IGLV3-27, IGLV3-32, IGLV3-9, IGLV4-3, IGLV4-60, IGLV4-69, IGLV5-37, IGLV5-39, IGLV5-45, IGLV5-48, IGLV5-52, IGLV6-57, IGLV7-43, IGLV7-46, IGLV8-61, IGLV9-49, IGSF1, IGSF10, IHH, IL10, IL11, IL11RA, IL12A, IL12B, IL13, IL13RA2, IL15, IL15RA, IL16, IL17A, IL17B, IL17C, IL17D, IL17F, IL17RA, IL17RB, IL17RE, IL18, IL18BP, IL19, IL1A, IL1B, IL1F10, IL1R1, IL1R2, IL1RAP, IL1RL1, IL1RN, IL2
- IL20, IL21, IL22, IL22RA2, IL23A, IL24, IL25, IL26, IL27, IL3, IL31, IL32, IL33, IL34, IL36A, IL36B, IL36G, IL36RN, IL37, IL4, IL4I1, IL4R, IL5, IL5RA, IL6, IL6R, IL6ST, IL7, IL7R, IL9, IL9R, ILF2, ILF3, IMPDH1, IMPDH2, IMPG1, IMPG2, INA, INHA, INHBA, INHBB, INHBC, INHBE, INS, INS-IGF2, INSL3, INSL4, INSL5, INSL6, IRAK4
- IRF2BPL, IRX2-DT, ISG15, ISLR, ISM1, ISM2, IST1, ITGAM, ITGB4, ITGBL1, ITIH1, ITIH2, ITIH3, ITIH4, ITIH5, ITIH6, ITLN1, ITLN2, ITM2B, IZUMO1R, IZUMO4, JAG1, JAM3, JCHAIN, JHY, JUP, KARS1, KAT2A, KATNIP, KAZALD1, KCMF1, KCNJ5-AS1, KCP, KDR, KDSR, KERA, KIF27, KIR3DX1, KIRREL3, KISS1, KIT, KITLG, KL, KLHL17, KLHL34, KLK10, KLK11, KLK12, KLK13, KLK14
- KLK15, KLK2, KLK3, KLK4, KLK5, KLK6, KLK7, KLK8, KLK9, KLKB1, KMO, KNG1, KPNB1, KRIT1, KRT1, KRT10, KRT2, KRT31, KRT33A, KRT33B, KRT34, KRT35, KRT78, KRT81, KRT83, KRT85, KRT86, KRT87P, KRT9, KRTDAP, LACRT, LAD1, LAG3, LAIR2, LALBA, LAMA1, LAMA2, LAMA3, LAMA4, LAMA5, LAMB1, LAMB2, LAMB3, LAMB4, LAMC1, LAMC2, LAMC3, LAMP2, LAS2, LBP
- LCAT, LCN1, LCN10, LCN12, LCN15, LCN1P1, LCN2, LCN6, LCN8, LCN9, LCP1, LEAP2, LECT2, LEFTY1, LEFTY2, LEG1, LEP, LEPR, LFNG, LGALS1, LGALS3, LGALS3BP, LGALS4, LGALS7B, LGALS8, LGALS9, LGI1, LGI2, LGI3, LGI4, LGMN, LHB, LHCGR, LIF, LILRA2, LILRA3, LILRA5, LILRB1, LILRB2, LIME1, LINC00305, LINC03122, LINGO1, LINGO2, LINGO3, LINGO4, LIPC, LIPF, LIPG, LIPH
- LIPI, LIPK, LIPM, LIPN, LLCFC1, LMAN2, LNPEP, LOX, LOXL1, LOXL2, LOXL3, LOXL4, LPA, LPAL2, LPL, LPO, LRCOL1, LRG1, LRIG1, LRIG2, LRIG3, LRP6, LRP8, LRPAP1, LRRC15, LRRC17, LRRC24, LRRC32, LRRC3B, LRRC3C, LRRC4C, LRRC7, LRRK2, LRRN1, LRRN2, LRRN3, LRRTM1, LRRTM2, LRRTM3, LRRTM4, LSAMP, LTA, LTA4H, LTB, LTBP1, LTBP2, LTBP3, LTBP4, LTF, LUM
- LUZP2, LXN, LY6D, LY6E, LY6G5B, LY6G5C, LY6G6C, LY6G6D, LY6H, LY6K, LY86, LY96, LYG1, LYG2, LYPD1, LYPD2, LYPD3, LYPD4, LYPD5, LYPD6, LYPD6B, LYPD8, LYZ, LYZL1, LYZL2, LYZL4, LYZL6, MAGED2, MAMDC2, MAN2B1, MANF, MAP2K2, MAPK1, MAPK14, MAPK15, MAPT, MARCOL, MASP1, MASP2, MATN1, MATN2, MATN3, MATN4, MBL2, MCAM, MCF2L, MDFIC, MDGA1, MDGA2, MDH1
- MDK, MDS2, MECP2, MEGF6, MEGF9, MELTF, MENT, MEP1A, MEP1B, MEPE, MERTK, MET, METRN, METRNL, METTL24, MFAP2, MFAP3, MFAP4, MFAP5, MFGE8, MFNG, MGP, MIA, MICA, MICB, MIF, MINPP1, MLN, MMEL1, MMP1, MMP10, MMP11, MMP12, MMP13, MMP14, MMP15, MMP16, MMP17, MMP19, MMP2, MMP20, MMP21, MMP23B, MMP24, MMP25, MMP26, MMP27, MMP28, MMP3, MMP7
- MMP8, MMP9, MMRN1, MMRN2, MMTAG2, MNDA, MOV10, MOXD1, MOXD2P, MPEG1, MPO, MR1, MRGPRD, MROH7, MRPL18, MS4A1, MSLN, MSMB, MSMP, MSN, MST1, MST1L, MSTN, MT-RNR1, MT-RNR2, MT3, MTCL1, MTCL2, MTCL3, MTHFD2, MTMR4, MTRNR2L1, MTRNR2L10, MTRNR2L11, MTRNR2L12, MTRNR2L13, MTRNR2L2, MTRNR2L3, MTRNR2L4, MTRNR2L5, MTRNR2L6, MTRNR2L7, MTRNR2L8, MTRNR2L9, MTUS1, MUC1, MUC13, MUC15, MUC17, MUC19
- MUC2, MUC20, MUC3A, MUC4, MUC5AC, MUC5B, MUC6, MUCL1, MVP, MXRA5, MYDGF, MYOC, MZB1, NAPRT, NAPSA, NAXE, NBL1, NCAM1, NCAN, NCOA5, NDFIP1, NDNF, NDP, NDUFAF7, NECTIN1, NEGR1, NEK10, NELL1, NELL2, NENF, NETO1, NEU1, NFKB1, NGF, NGFR, NGRN, NHLRC2, NHLRC3, NICOL1, NID1, NID2, NINJ1, NIT2, NLN, NLRP3, NMB, NME2, NME5, NMI, NMS
- NMU, NODAL, NOG, NOTCH1, NOTCH2, NOTCH2NLA, NOTCH2NLB, NOTCH2NLC, NOTCH3, NOTCH4, NOTUM, NPB, NPC1, NPC2, NPFF, NPHP3, NPIPB15, NPIPB7, NPNT, NPPA, NPPB, NPPC, NPS, NPTX2, NPVF, NPW, NPY, NRCAM, NRG1, NRG2, NRG3, NRG4, NRN1, NRN1L, NRP1, NRP2, NRROS, NRTN, NTF3, NTF4, NTM, NTN1, NTN3, NTN4, NTN5, NTNG1, NTNG2, NTS, NUCB1, NUCB2
- NUDT1, NXPE1, NXPE3, NXPH1, NXPH2, NXPH3, NXPH4, NYX, OAS1, OAS3, OBP2A, OBP2B, OBSCN, OC90, ODAD3, ODAD4, ODAM, ODAPH, OFD1, OGN, OLA1, OLFM1, OLFM2, OLFM3, OLFM4, OLFML1, OLFML2A, OLFML2B, OLFML3, OLR1, OMD, OOSP1, OOSP2, OOSP3, OOSP4A, OOSP4B, OPCML, OPRPN, OPTC, ORM1, ORM2, OSCAR, OSM, OSTF1, OSTN, OTOA, OTOG, OTOGL, OTOL1, OTOR
- OTOS, OVCH1, OVCH2, OVGP1, OVOS1, OXT, P02729, P0DOX2, P0DOX3, P0DOX4, P0DOX5, P0DOX6, P0DOX7, P0DOX8, P3H1, P3H2, P4HB, PA2G4, PADI2, PAEP, PAFAH1B2, PAM, PAMR1, PAPLN, PAPPA, PAPPA2, PATE1, PATE2, PATE3, PATE4, PCDH15, PCDHA1, PCDHA10, PCDHA6, PCOLCE, PCOLCE2, PCSK1, PCSK1N, PCSK5, PCSK6, PCSK9, PCYOX1L, PDAP1, PDCD1LG2, PDE4C, PDGFA, PDGFB, PDGFC, PDGFD, PDGFRL
- PDIA3, PDIA4, PDIA6, PDXK, PDYN, PDZD11, PDZD2, PDZD7, PECAM1, PENK, PF4, PF4V1, PFKL, PGAM1, PGC, PGF, PGK1, PGLYRP1, PGLYRP2, PGLYRP3, PGLYRP4, PGM1, PGM2, PGRMC1, PHOSPHO1, PI15, PI16, PI3, PIBF1, PIGR, PIK3IP1, PINLYP, PIP, PKD1L1-AS1, PKDCC, PKHD1L1, PKM, PLA1A, PLA2G10, PLA2G12A, PLA2G12B, PLA2G15, PLA2G1B, PLA2G2A, PLA2G2C, PLA2G2D, PLA2G2E, PLA2G2F, PLA2G3, PLA2G4B
- PLA2G5, PLA2G6, PLA2G7, PLA2R1, PLAC1, PLAC8, PLAC9, PLAT, PLAU, PLAUR, PLBD1, PLBD2, PLEK, PLEKHH3, PLEKHO2, PLET1, PLG, PLGLA, PLGLB1, PLIN2, PLOD3, PLTP, PLXDC1, PLXNB1, PM20D1, PMCH, PMCHL1, PMPCA, PNLIP, PNLIPRP1, PNLIPRP2, PNLIPRP3, PNOC, PNP, PODN, PODNL1, PODXL, POLGARF, POMC, PON1, PON2, PON3, POP1, POSTN, POTEE, POTEF, POTEI, POTEJ, POTEKP, PPBP
- PPFIBP2, PPIA, PPIE, PPT1, PPY, PRADC1, PRAP1, PRB1, PRB2, PRB3, PRB4, PRCD, PRDX1, PRDX4, PRDX5, PRDX6, PRELP, PRF1, PRG2, PRG3, PRG4, PRH2, PRKAG2, PRKAG3, PRKCD, PRL, PRLH, PRLR, PRND, PRNT, PROC, PROCR, PROK1, PROK2, PROM1, PROS1, PROZ, PRR4, PRRG1, PRRG2, PRRG3, PRRG4, PRSS1, PRSS2, PRSS21, PRSS22, PRSS27, PRSS29P, PRSS3, PRSS33
- PRSS35, PRSS36, PRSS37, PRSS38, PRSS3P2, PRSS41, PRSS42P, PRSS45P, PRSS47P, PRSS48, PRSS51, PRSS53, PRSS54, PRSS56, PRSS57, PRSS58, PRSS8, PRTG, PRTN3, PRXL2A, PSAP, PSAPL1, PSCA, PSG1, PSG11, PSG2, PSG3, PSG4, PSG5, PSG6, PSG7, PSG8, PSG9, PSMA2, PSMA5, PSMB1, PSMB7, PSMC2, PSMC3, PSMD1, PSMD11, PSMD12, PSMD13, PSMD14, PSMD2, PSMD3, PSMD6, PSMD7, PSORS1C2, PSPN
- PTEN, PTGDS, PTGES2, PTGFR, PTGIS, PTH, PTH2, PTHLH, PTN, PTPN6, PTPRR, PTPRZ1, PTX3, PTX4, PVR, PXDN, PXDNL, PYCARD, PYGB, PYGL, PYY, PYY2, PYY3, PZP, Q6UXQ8, Q6UXR6, Q6UXU0, Q6UXV3, Q6UY13, Q6ZRU5, Q6ZS49, Q71RG6, Q9P1C3, Q9UF83, QPCT, QRFP, QSOX1, QSOX2, R3HDML, RAB11FIP4, RAB27A, RAET1E, RAET1G, RAET1L, RALGAPA2, RARRES1, RARRES2, RBBP8NL, RBMX, RBP3
- RBP4, RDX, RECK, REG1A, REG1B, REG3A, REG3G, REG4, RELL2, RELN, REN, RETN, RETNLB, RFNG, RFX3, RLN1, RLN2, RLN3, RNASE10, RNASE11, RNASE12, RNASE13, RNASE2, RNASE3, RNASE4, RNASE6, RNASE7, RNASE8, RNASE9, RNASET2, RNLS, RNPEP, ROCK1, ROPN1L, RPL39, RPS27A, RPTN, RS1, RSPH4A, RSPO1, RSPO2, RSPO3, RSPO4, RSPRY1, RTBDN, RTN3, RTN4RL1, RTN4RL2, S100A1, S100A10
- S100A11, S100A12, S100A13, S100A14, S100A16, S100A4, S100A6, S100A7, S100A7A, S100A7L2, S100A8, S100A9, S100B, S100G, S100P, SAA1, SAA4, SAMD1, SBSPON, SCCPDH, SCG2, SCG3, SCG5, SCGB1A1, SCGB1C1, SCGB1C2, SCGB1D1, SCGB1D2, SCGB1D4, SCGB2A1, SCGB2A2, SCGB2B2, SCGB3A1, SCGB3A2, SCGN, SCN1B, SCPPPQ1, SCRG1, SCT, SCUBE1, SCUBE2, SCUBE3, SDCBP, SECTM1, SELE, SELENBP1, SELENOP, SELL, SELP, SEMA3A
- SEMA3B, SEMA3C, SEMA3D, SEMA3E, SEMA3F, SEMA4C, SEMA4D, SEMG1, SEMG2, SERAC1, SERPINA1, SERPINA10, SERPINA11, SERPINA12, SERPINA13P, SERPINA2, SERPINA3, SERPINA4, SERPINA5, SERPINA6, SERPINA7, SERPINA9, SERPINB1, SERPINB10, SERPINB11, SERPINB12, SERPINB13, SERPINB2, SERPINB3, SERPINB4, SERPINB5, SERPINB6, SERPINB7, SERPINB8, SERPINB9, SERPINC1, SERPIND1, SERPINE1, SERPINE2, SERPINE3, SERPINF1, SERPINF2, SERPING1, SERPINH1, SERPINI1, SERPINI2, SFN, SFRP1, SFRP2, SFRP4
- SFRP5, SFTA2, SFTA3, SFTPA1, SFTPA2, SFTPB, SFTPC, SFTPD, SH3BGRL, SHBG, SHH, SIAE, SIGLEC1, SIGLEC10, SIGLEC6, SIL1, SIPA1L3, SIRPD, SLIT1, SLIT2, SLIT3, SLITRK1, SLPI, SLURP1, SLURP2, SMARCA4, SMIM20, SMOC1, SMOC2, SMPD1, SMPD3, SMPDL3A, SMPDL3B, SMR3A, SMR3B, SNCA, SNED1, SNORC, SOD1, SOD3, SORD, SORL1, SOST, SOSTDC1, SPA17, SPACA3, SPACA4, SPACA5B, SPACA7, SPAG11A
- SPAG11B, SPAG16, SPAG17, SPAG6, SPARC, SPARCL1, SPATA20, SPATA6, SPEF2, SPINK13, SPINK14, SPINK2, SPINK4, SPINK5, SPINK6, SPINK7, SPINK8, SPINK9, SPINT1, SPINT2, SPINT3, SPINT4, SPN, SPOCK1, SPOCK2, SPOCK3, SPON1, SPON2, SPP1, SPP2, SPRN, SPRR2A, SPTAN1, SPTBN2, SPX, SRGN, SRP14, SRPX2, SSBP3-AS1, SSC4D, SSC5D, SSH2, SSPOP, SST, ST14, ST3GAL2, ST3GAL3, ST3GAL4, ST6GAL1, ST8SIA2
- STAG3, STATH, STC1, STC2, STK11IP, STK36, STOM, STRCP1, STX1A, STX2, STX4, STXBP2, SULF1, SULF2, SUPT20HL2, SUSD2, SUSD4, SVBP, SVEP1, TAC1, TAC3, TAC4, TACSTD2, TAFA1, TAFA2, TAFA3, TAFA4, TAFA5, TAGLN2, TBC1D15, TCN1, TCN2, TCTN1, TECTA, TECTB, TEK, TENM1, TEX101, TEX264, TF, TFF1, TFF2, TFF3, TFIP11, TFPI, TFPI2, TFRC, TG, TGFA, TGFB2
- TGFB3, TGFBI, TGFBR2, TGFBR3, TGM2, TGS1, THBD, THBS1, THBS2, THBS3, THBS4, THEM6, THNSL2, THPO, THSD1, THSD4, THSD7A, THY1, TIMD4, TIMM8B, TIMP1, TIMP2, TIMP3, TIMP4, TINAG, TINAGL1, TLE2, TLL1, TLL2, TLN1, TLR3, TLR9, TMC8, TMEFF2, TMEM25, TMEM98, TMPRSS11A, TMPRSS11D, TMPRSS11E, TMPRSS11F, TMPRSS2, TMPRSS4, TMPRSS6, TMSB4X, TMT1A, TNC, TNF, TNFAIP2, TNFAIP6, TNFRSF11B
- TNFRSF18, TNFRSF1A, TNFRSF1B, TNFRSF25, TNFRSF6B, TNFSF10, TNFSF11, TNFSF12, TNFSF13, TNFSF13B, TNFSF14, TNFSF15, TNFSF18, TNFSF4, TNFSF8, TNFSF9, TNN, TNR, TNXB, TOLLIP, TOR2A, TOR4A, TPI1, TPO, TPSAB1, TPSB2, TPSD1, TPSG1, TPT1, TRAPPC1, TRAV14DV4, TRAV19, TRAV2, TRAV38-1, TRAV38-2DV8, TRDV1, TRDV3, TREM1, TREM2, TREML4, TRH, TRIL, TRIM75, TSHB, TSKU, TSLP, TSPEAR, TST, TTBK2, TTLL1
- TTN, TTR, TUB, TUBA4A, TUBB, TUBB4B, TUFT1, TULP1, TULP2, TULP3, TUT4, TWSG1, TXLNA, TXN, TXNDC5, UACA, UBA52, UBB, UBC, UBN2, UCMA, UCN, UCN2, UCN3, ULBP1, ULBP2, ULBP3, UMOD, UMODL1, UNC13D, USH2A, USPL1, UTP11, UTS2, UTS2B, VASH1, VASH2, VASN, VAT1, VCAM1, VCAN, VCL, VCP, VEGFA, VEGFB, VEGFC, VEGFD, VGF, VIP, VIT
- VMO1, VNN1, VNN2, VPREB1, VPREB3, VSTM1, VSTM2A, VSTM2L, VSTM4, VTI1B, VTN, VWA1, VWA2, VWA3A, VWA5B1, VWA7, VWC2, VWC2L, VWCE, VWDE, VWF, WDR1, WFDC1, WFDC10A, WFDC10B, WFDC11, WFDC12, WFDC13, WFDC2, WFDC3, WFDC5, WFDC6, WFDC8, WFDC9, WFIKKN1, WFIKKN2, WIF1, WNT1, WNT10A, WNT10B, WNT11, WNT16, WNT2, WNT2B, WNT3, WNT3A, WNT4, WNT5A, WNT5B, WNT6
- WNT7A, WNT7B, WNT8A, WNT8B, WNT9A, WNT9B, XCL1, XCL2, XDH, XPNPEP2, XRCC5, XRCC6, XYLT1, XYLT2, YARS1, YBX1, YPEL5, YWHAZ, ZAN, ZBED3, ZFC3H1, ZG16, ZG16B, ZNF22-AS1, ZNF446, ZNF649, ZNF653, ZP1, ZP2, ZP3, ZP4, ZPBP, ZPBP2, ZPLD1, ZSWIM5

Category: ecm